EC 1.1.1.192: long-chain-alcohol dehydrogenase (BRENDA)
Synonyms: ADH, ADH1, ADH2, dehydrogenase, long-chain alcohol, fatty alcohol oxidoreductase, long-chain alcohol dehydrogenase, long-chain alkyl alcohol dehydrogenase, long-chain dehydrogenase, NAD+-dependent secondary alcohol dehydrogenase, SADH
BRENDA pathways: ethanol fermentation; octane oxidation; propanol degradation
KEGG pathways: Biosynthesis of secondary metabolites; Butanoate metabolism; Fatty acid degradation; Glycolysis / Gluconeogenesis; Microbial metabolism in diverse environments; Propanoate metabolism; Pyruvate metabolism
MetaCyc pathways: (S)-propane-1,2-diol degradation; acetaldehyde biosynthesis I; acetylene degradation (anaerobic); butanol and isobutanol biosynthesis (engineered); ethanol degradation I; ethanol degradation II; ethanolamine utilization; heterolactic fermentation; mixed acid fermentation; octane oxidation; pyruvate fermentation to butanol I; pyruvate fermentation to butanol II (engineered); pyruvate fermentation to ethanol I; pyruvate fermentation to ethanol II; pyruvate fermentation to ethanol III; pyruvate fermentation to hexanol (engineered); superpathway of fermentation (Chlamydomonas reinhardtii)

Protein in Geobacillus thermodenitrificans: adh1 (A4IP64), adh2 (A4ISB9) [Liu 2009]
Substrates and products in Geobacillus thermodenitrificans: 1,3-propanediol + 2 NAD+ + H2O <=> ? + 2 NADH + 2 H+ (about 45% of the activity with ethanol) [Liu 2009]; 1,3-propanediol + 2 NAD+ + H2O <=> ? + 2 NADH + 2 H+ (about 5% of the activity with 1-octanol) [Liu 2009]; 1-decanol + 2 NAD+ + H2O <=> decanoic acid + 2 NADH + 2 H+ (about 20% of the activity with ethanol) [Liu 2009]; 1-decanol + 2 NAD+ + H2O <=> decanoic acid + 2 NADH + 2 H+ (about 50% of the activity with 1-octanol) [Liu 2009]; 1-dodecanol + 2 NAD+ + H2O <=> dodecanoic acid + 2 NADH + 2 H+ (about 17% of the activity with ethanol) [Liu 2009]; 1-dodecanol + 2 NAD+ + H2O <=> dodecanoic acid + 2 NADH + 2 H+ (about 30% of the activity with 1-octanol) [Liu 2009]; 1-eicosanol + 2 NAD+ + H2O <=> eicosanoic acid + 2 NADH + 2 H+ (about 25% of the activity with 1-octanol) [Liu 2009]; 1-eicosanol + 2 NAD+ + H2O <=> eicosanoic acid + 2 NADH + 2 H+ (about 3% of the activity with ethanol) [Liu 2009]; 1-hexadecanol + 2 NAD+ + H2O <=> hexadecanoic acid + 2 NADH + 2 H+ (about 10% of the activity with ethanol) [Liu 2009]; 1-hexadecanol + 2 NAD+ + H2O <=> hexadecanoic acid + 2 NADH + 2 H+ (about 25% of the activity with 1-octanol) [Liu 2009]; 1-octacosanol + 2 NAD+ + H2O <=> octacosanoic acid + 2 NADH + 2 H+ (about 40% of the activity with ethanol) [Liu 2009]; 1-octacosanol + 2 NAD+ + H2O <=> octacosanoic acid + 2 NADH + 2 H+ (about 5% of the activity with 1-octanol) [Liu 2009]; 1-octadecanol + 2 NAD+ + H2O <=> octadecanoic acid + 2 NADH + 2 H+ (about 15% of the activity with 1-octanol) [Liu 2009]; 1-octadecanol + 2 NAD+ + H2O <=> octadecanoic acid + 2 NADH + 2 H+ (about 5% of the activity with ethanol) [Liu 2009]; 1-octanol + 2 NAD+ + H2O <=> octanoic acid + 2 NADH + 2 H+ [Liu 2009]; 1-octanol + 2 NADP+ + H2O <=> octanoic acid + 2 NADPH + 2 H+ [Liu 2009]; 1-tetracosanol + 2 NAD+ + H2O <=> tetracosanoic acid + 2 NADH + 2 H+ (about 10% of the activity with 1-octanol) [Liu 2009]; 1-tetracosanol + 2 NAD+ + H2O <=> tetracosanoic acid + 2 NADH + 2 H+ (about 30% of the activity with ethanol) [Liu 2009]; 1-tetradecanol + 2 NAD+ + H2O <=> tetradecanoic acid + 2 NADH + 2 H+ (about 15% of the activity with ethanol) [Liu 2009]; 1-tetradecanol + 2 NAD+ + H2O <=> tetradecanoic acid + 2 NADH + 2 H+ (about 30% of the activity with 1-octanol) [Liu 2009]; decanal + NAD+ + H+ <=> decanoic acid + NADH (about 10% of the activity with 1-octanol) [Liu 2009]; dodecanal + NAD+ + H+ <=> dodecanoic acid + NADH (about 10% of the activity with 1-octanol) [Liu 2009]
Substrates and products in Geobacillus thermodenitrificans: glycerol + 2 NAD+ + H2O <=> ? + 2 NADH + 2 H+ (about 45% of the activity with ethanol) [Liu 2009]; isopropanol + 2 NAD+ + H2O <=> ? + 2 NADH + 2 H+ (about 15% of the activity with 1-octanol) [Liu 2009]; substrates are a broad range of alkyl alcohols from ethanol to 1-triacontanol [Liu 2009]; octanal + NAD+ + H2O <=> octanoic acid + NADH + H+ [Liu 2009]
Cofactors in Geobacillus thermodenitrificans: NAD+ (NAD+ is prefered over NADP+) [Liu 2009]; NAD+ (NADP+ is prefered over NAD+) [Liu 2009]; NADH [Liu 2009]; NADP+ (NAD+ is prefered over NADP+) [Liu 2009]; NADP+ (NADP+ is prefered over NAD+) [Liu 2009]; NADPH [Liu 2009]
Metals and ions in Geobacillus thermodenitrificans: Fe2+ (1 mM, 136% of initial activity) [Liu 2009]; Fe2+ (1 mM, 168% of initial activity) [Liu 2009]; enzyme contains neither Fe nor other metals, and Fe is not required for the activity, although sequence analysis reveals that ADH1 belongs to the Fe-containing/activated long-chain alcohol dehydrogenases [Liu 2009]; Na+ (1 mM, 110% of initial activity) [Liu 2009]
Activators (+) in Geobacillus thermodenitrificans: EDTA (1 mM, 105% of initial activity) [Liu 2009]
Inhibitors (-) in Geobacillus thermodenitrificans: Al3+ (1 mM, 14.7% residual activity; 1 mM, 18.9% residual activity) [Liu 2009]; Ca2+ (1 mM, no residual activity) [Liu 2009]; Co2+ (1 mM, 51.9% residual activity; 1 mM, 68.7% residual activity) [Liu 2009]; Cu2+ (1 mM, 14.0% residual activity; 1 mM, 44.2% residual activity) [Liu 2009]; K+ (1 mM, 70.3% residual activity; 1 mM, 82.3% residual activity) [Liu 2009]; Mg2+ (1 mM, 0.3% residual activity; 1 mM, 74.3% residual activity) [Liu 2009]; Mn2+ (1 mM, 14.3% residual activity; 1 mM, 23.4% residual activity) [Liu 2009]; Ni2+ (1 mM, 18.2% residual activity; 1 mM, 72.7% residual activity) [Liu 2009]; sodium dodecylsulfate (1 mM, 3% residual activity; 1 mM, no residual activity) [Liu 2009]; Zn2+ (1 mM, 14.1% residual activity; 1 mM, 30.5% residual activity) [Liu 2009]
KM in Geobacillus thermodenitrificans: 0.84 mM for NADPH (cosubstrate octanal, pH 8.0, 60°C) [Liu 2009]; 1.15 mM for octanal (cosubstrate NADPH, pH 8.0, 60°C) [Liu 2009]; 1.44 mM for NAD+ (cosubstrate 1-octanol, pH 8.0, 60°C) [Liu 2009]; 2.4 mM for NADP+ (cosubstrate 1-octanol, pH 8.0, 60°C) [Liu 2009]; 3.88 mM for 1-Octanol (cosubstrate NADP+, pH 8.0, 60°C) [Liu 2009]
kcat in Geobacillus thermodenitrificans: 38.5 s-1 for NAD+ (cosubstrate 1-octanol, pH 8.0, 60°C) [Liu 2009]; 283.1 s-1 for NADP+ (cosubstrate 1-octanol, pH 8.0, 60°C) [Liu 2009]; 4808 s-1 for NADPH (cosubstrate octanal, pH 8.0, 60°C) [Liu 2009]
kcat/KM in Geobacillus thermodenitrificans: 26.7 mM-1 s-1 for NAD+ (cosubstrate 1-octanol, pH 8.0, 60°C) [Liu 2009]; 67.2 mM-1 s-1 for 1-Octanol (cosubstrate NADP+, pH 8.0, 60°C) [Liu 2009]; 117.9 mM-1 s-1 for NADP+ (cosubstrate 1-octanol, pH 8.0, 60°C) [Liu 2009]; 450.8 mM-1 s-1 for octanal (cosubstrate NADPH, pH 8.0, 60°C) [Liu 2009]; 5724 mM-1 s-1 for NADPH (cosubstrate octanal, pH 8.0, 60°C) [Liu 2009]
Subunits in Geobacillus thermodenitrificans: octamer (8 * 45000, SDS-PAGE, 8 * 41664, calculated) [Liu 2009]
Molecular weight in Geobacillus thermodenitrificans: 41664 Da (8 * 45000, SDS-PAGE, 8 * 41664, calculated) [Liu 2009]; 45000 Da (8 * 45000, SDS-PAGE, 8 * 41664, calculated) [Liu 2009]; 90000 Da (PAGE) [Liu 2009]; 380000 Da (PAGE) [Liu 2009]
pH optimum in Geobacillus thermodenitrificans: 8 [Liu 2009]
pH range in Geobacillus thermodenitrificans: 6-9 [Liu 2009]
Temperature optimum in Geobacillus thermodenitrificans: 60 °C [Liu 2009]
Thermal stability in Geobacillus thermodenitrificans: 60 °C (14 h, more than 50% of initial activity) [Liu 2009]
Cloning in Geobacillus thermodenitrificans: expression in Escherichia coli [Liu 2009]
Names used in Geobacillus thermodenitrificans: ADH1 [Liu 2009]; ADH2 [Liu 2009]; long-chain alkyl alcohol dehydrogenase [Liu 2009]

Protein in Pseudomonas putida: studied in [Nagashima 1996]
Substrates and products in Pseudomonas putida: long-chain alcohol + NAD+ + H2O <=> long-chain carboxylate + NADH (long chain n-alcanols up to C12) [Nagashima 1996]; n-butanol + NAD+ + H2O -> n-butanal + NADH [Nagashima 1996]; n-decanol + NAD+ + H2O <=> n-decanal + NADH [Nagashima 1996]; n-heptanol + NAD+ + H2O -> n-heptanal + NADH [Nagashima 1996]; n-hexanol + NAD+ + H2O -> n-hexanal + NADH [Nagashima 1996]; n-nonanol + NAD+ + H2O -> n-nonanal + NADH [Nagashima 1996]; n-octanol + NAD+ + H2O -> n-octanal + NADH [Nagashima 1996]; n-pentanol + NAD+ + H2O -> n-pentanal + NADH [Nagashima 1996]; n-propanol + NAD+ + H2O -> n-propanal + NADH [Nagashima 1996]
Cofactors in Pseudomonas putida: NAD+ (absolute requirement) [Nagashima 1996]
Metals and ions in Pseudomonas putida: Zinc (1.1 mol per mol of subunit) [Nagashima 1996]
KM in Pseudomonas putida: 0.044 mM for n-butanol [Nagashima 1996]; 0.053 mM for n-Propanol [Nagashima 1996]; 0.095 mM for n-decanal [Nagashima 1996]; 0.14 mM for n-Hexanol [Nagashima 1996]; 0.17 mM for NADH [Nagashima 1996]; 0.18 mM for n-Pentanol [Nagashima 1996]; 0.23 mM for n-decanol [Nagashima 1996]; 0.26 mM for n-Heptanol [Nagashima 1996]; 0.31 mM for NAD+ [Nagashima 1996]; 0.34 mM for n-Octanol [Nagashima 1996]; 0.36 mM for n-nonanol [Nagashima 1996]
Subunits in Pseudomonas putida: N-terminal sequence [Nagashima 1996]; tetramer (4 * 40000, SDS-PAGE) [Nagashima 1996]
Molecular weight in Pseudomonas putida: 40000 Da (4 * 40000, SDS-PAGE) [Nagashima 1996]; 163000 Da (gel filtration) [Nagashima 1996]
pH optimum in Pseudomonas putida: 7 (n-decanol, reduction of) [Nagashima 1996]; 9.5 (n-decanol, oxidation of) [Nagashima 1996]
Temperature optimum in Pseudomonas putida: 50 °C [Nagashima 1996]
Thermal stability in Pseudomonas putida: 50 °C (stable up to) [Nagashima 1996]; 70 °C (10 min, all activity lost) [Nagashima 1996]

Protein in Amycolatopsis methanolica: studied in [Van Ophem 1992]
Natural substrates and products in Amycolatopsis methanolica: long-chain alcohol + NAD+ + H2O -> long-chain carboxylate + NADH (enzyme also uses formaldehyde and short chain aliphatic alcohols) [Van Ophem 1992]
Substrates and products in Amycolatopsis methanolica: 1-octanol + 2 NAD+ + H2O <=> octanoic acid + 2 NADH + 2 H+ [Van Ophem 1992]; 12-hydroxydodecanoic acid + NAD+ + H2O -> ? + NADH [Van Ophem 1992]; ethanol + NAD+ + H2O -> ethanal + NADH [Van Ophem 1992]; n-butanol + NAD+ + H2O -> n-butanal + NADH [Van Ophem 1992]; n-hexanol + NAD+ + H2O -> n-hexanal + NADH [Van Ophem 1992]; n-pentanol + NAD+ + H2O -> n-pentanal + NADH [Van Ophem 1992]; n-propanol + NAD+ + H2O -> n-propanal + NADH [Van Ophem 1992]
Metals and ions in Amycolatopsis methanolica: Zinc (6.1 atoms/enzyme molecule) [Van Ophem 1992]
Inhibitors (-) in Amycolatopsis methanolica: 1,10-phenanthroline [Van Ophem 1992]; CuCl2 [Van Ophem 1992]; HgCl2 [Van Ophem 1992]; KCN [Van Ophem 1992]; inhibition differs for ethanol and formaldehyde as substrates [Van Ophem 1992]
KM in Amycolatopsis methanolica: 1.2 mM for 1-Octanol [Van Ophem 1992]; 1.7 mM for 12-Hydroxydodecanoic acid [Van Ophem 1992]; 3.4 mM for 1-Hexanol [Van Ophem 1992]; 26.5 mM for 1-Pentanol [Van Ophem 1992]; 84 mM for 1-butanol [Van Ophem 1992]; 324 mM for 1-propanol [Van Ophem 1992]; 343 mM for ethanol [Van Ophem 1992]
Subunits in Amycolatopsis methanolica: N-terminal sequence [Van Ophem 1992]; trimer (3 * 40000, SDS-PAGE) [Van Ophem 1992]
Molecular weight in Amycolatopsis methanolica: 40000 Da (3 * 40000, SDS-PAGE) [Van Ophem 1992]; 117000-120000 Da (PAGE, gel filtration) [Van Ophem 1992]

Protein in Micrococcus luteus: studied in [Seo 2019]
Substrates and products in Micrococcus luteus: 10,12-dihydroxyoctadecanoic acid + NAD+ + H2O -> ? [Seo 2019]; 10,12-dihydroxyoctadecanoic acid + NADP+ + H2O -> ? + NADPH (the reaction is catalyzed by mutant enzyme D37S/V39S) [Seo 2019]; 10-hydroxyoctadecanoic acid + NAD+ + H2O -> 9-(nonanoyloxy)nonanoic acid + NADH [Seo 2019]; 10-hydroxyoctadecanoic acid + NADP+ + H2O -> 9-(nonanoyloxy)nonanoic acid + NADPH (the reaction is catalyzed by mutant enzyme D37S/A38R/V39S/T15I) [Seo 2019]; 12-hydroxyoctadecanoic acid + NAD+ + H2O -> ? + NADH [Seo 2019]; 4-decanol + NAD+ + H2O -> ? + NADH [Seo 2019]; the wild type enzyme shows no activity with NADP+ [Seo 2019]
Cofactors in Micrococcus luteus: NAD+ [Seo 2019]
Variants in Micrococcus luteus: D37S/A38R/V39S (the mutant has preferred activity with NADP+ and shows increased catalytic efficiency compared to the wild type enzyme) [Seo 2019]; D37S/V39S (the mutant has also activity with NADP+ and shows increased catalytic efficiency compared to the wild type enzyme) [Seo 2019]; T15I/D37S/A38R/V39S (the mutant shows about 10fold increased catalytic efficiency with 10-hydroxyoctadecanoic acid and has 1800fold increase in catalytic efficiency for NADP+ compared to the wild type enzyme) [Seo 2019]
Crystal structure in Micrococcus luteus: hanging drop vapor diffusion method, using 1.0 M trisodium citrate dihydrate at pH 6.5 [Seo 2019]
Cloning in Micrococcus luteus: expressed in Escherichia coli BL21(DE3) cells [Seo 2019]
Purification in Micrococcus luteus: Ni-NTA column chromatography [Seo 2019]
Names used in Micrococcus luteus: NAD+-dependent secondary alcohol dehydrogenase [Seo 2019]; SADH [Seo 2019]
kcat/KM Value [1/(mM*s)] in Micrococcus luteus: 0.00061 (wild type enzyme, with NAD+ as cosubstrate, pH and temperature not specified in the publication) [Seo 2019]; 0.0014 (wild type enzyme, with NAD+ as cosubstrate, pH and temperature not specified in the publication) [Seo 2019]; 0.0014 (mutant enzyme D37S/V39S, with NAD+ as cosubstrate, pH and temperature not specified in the publication) [Seo 2019]; 0.0015 (mutant enzyme D37S/V39S, with NAD+ as cosubstrate, pH and temperature not specified in the publication) [Seo 2019]; 0.0021 (mutant enzyme D37S/A38R/V39S/T15I, with NAD+ as cosubstrate, pH and temperature not specified in the publication) [Seo 2019]; 0.0035 (wild type enzyme, with NAD+ as cosubstrate, pH and temperature not specified in the publication) [Seo 2019]; 0.012 (mutant enzyme D37S/V39S, with NAD+ as cosubstrate, pH and temperature not specified in the publication) [Seo 2019]; 0.013 (mutant enzyme D37S/A38R/V39S/T15I, with NAD+ as cosubstrate, pH and temperature not specified in the publication) [Seo 2019]

Protein in Nostoc sp.: GSV224, gene nosE [Luesch 2003]
Natural substrates and products in Nostoc sp.: (2S,4S)-5-hydroxyleucine + NAD+ + H2O <=> (4S)-5-oxo-L-leucine + NADH (enzyme reaction is part of the biosynthesis of (2S,4S)-4-methylproline) [Luesch 2003]
Substrates and products in Nostoc sp.: (2S)-5-hydroxy-2-aminovaleric acid + NAD+ + H2O -> (2S)-2-amino-5-oxopentanoate + NADH (no activity with the (2R)-isomer) [Luesch 2003]; (2S,4S)-5-hydroxyleucine + NAD+ + H2O <=> (4S)-5-oxo-L-leucine + NADH [Luesch 2003]; stereospecific abstraction of the 5pro-S hydrogen [Luesch 2003]
Cofactors in Nostoc sp.: NAD+ (specific for the A-side of NAD+, no activity with NADP+) [Luesch 2003]
Metals and ions in Nostoc sp.: Zn2+ (dependent on) [Luesch 2003]
KM in Nostoc sp.: 0.24 mM for (2S,4S)-5-hydroxyleucine (pH 10.0, 42°C, recombinant enzyme) [Luesch 2003]; 1.2 mM for (2S)-5-hydroxy-2-aminovaleric acid (pH 10.0, 42°C, recombinant enzyme) [Luesch 2003]
Subunits in Nostoc sp.: x * 35000, about, recombinant enzyme, SDS-PAGE [Luesch 2003]
Molecular weight in Nostoc sp.: 35000 Da (x * 35000, about, recombinant enzyme, SDS-PAGE) [Luesch 2003]
pH optimum in Nostoc sp.: 10 [Luesch 2003]
Temperature optimum in Nostoc sp.: 42 °C [Luesch 2003]
Cloning in Nostoc sp.: gene nosE, overexpression in Escherichia coli BL21(DE3) as N-terminally His-tagged enzyme [Luesch 2003]
Purification in Nostoc sp.: recombinant His-tagged enzyme by nickel affinity chromatography [Luesch 2003]
Names used in Nostoc sp.: long-chain dehydrogenase [Luesch 2003]

Protein in Rattus norvegicus: studied in [Lee 1979]
Natural substrates and products in Rattus norvegicus: long-chain alcohol + NAD+ + H2O -> long-chain carboxylate + NADH (enzyme may play an important role in regulating the cellular levels of ether-linked lipids) [Lee 1979]
Substrates and products in Rattus norvegicus: hexadecanol + NAD+ + H2O -> hexadecanal + NADH [Lee 1979]; long-chain alcohol + NAD+ + H2O -> long-chain carboxylate + NADH (maximal activity with decanol) [Lee 1979]; long-chain alcohol + NAD+ + H2O -> long-chain carboxylate + NADH (C10-C18) [Lee 1979]
Cofactors in Rattus norvegicus: NAD+ (absolute requirement) [Lee 1979]
Activators (+) in Rattus norvegicus: albumin (0.5 mg/ml increases reaction rate) [Lee 1979]
Inhibitors (-) in Rattus norvegicus: cyanide [Lee 1979]; not: pyrazole, sodium azide, AMP, ATP, quinacrine, iodoacetate [Lee 1979]; N-ethylmaleimide [Lee 1979]
KM in Rattus norvegicus: 0.00067 mM for hexadecanol [Lee 1979]
Source tissue in Rattus norvegicus: liver [Lee 1979]
pH optimum in Rattus norvegicus: 8.4 (hexadecanol, diphosphate buffer) [Lee 1979]; 8.8-9 (hexadecanol, glycine or barbital buffer) [Lee 1979]
Temperature optimum in Rattus norvegicus: 37 °C (assay at) [Lee 1979]

Protein in Candida tropicalis: studied in [Ueda 1990, Yamada 1980]
Natural substrates and products in Candida tropicalis: long-chain alcohol + NAD+ + H2O -> long-chain carboxylate + NADH (peroxisomal enzyme is participating in fatty acid degradation) [Ueda 1990, Yamada 1980]; long-chain alcohol + NAD+ + H2O -> long-chain carboxylate + NADH (microsomal and mitochondrial enzyme may have an indispensable role in lipid biosynthesis) [Ueda 1990, Yamada 1980]
Substrates and products in Candida tropicalis: long-chain alcohol + NAD+ + H2O -> long-chain carboxylate + NADH (C17-C-19 alcohols do not serve as a good substrate) [Ueda 1990]; long-chain alcohol + NAD+ + H2O -> long-chain carboxylate + NADH (C8-C16) [Ueda 1990]; long-chain alcohol + NAD+ + H2O -> long-chain carboxylate + NADH (maximum activity on C14 alcohol) [Yamada 1980]
Cofactors in Candida tropicalis: NAD+ (absolute requirement) [Ueda 1990]
Temperature optimum in Candida tropicalis: 30 °C (assay at) [Ueda 1990]
Stability in Candida tropicalis: dithiothreitol, 2 mM, no stabilization, crude extract [Ueda 1990]; ethylene glycol, 20% w/w, no stabilization, crude extract [Ueda 1990]; solubilization with 1% Tween 80 or Triton X-100 at 4°C stimulates inactivation, crude extract [Ueda 1990]

Protein in Yarrowia lipolytica: studied in [Ueda 1990]
Natural substrates and products in Yarrowia lipolytica: long-chain alcohol + NAD+ + H2O -> long-chain carboxylate + NADH (peroxisomal enzyme is participating in fatty acid degradation) [Ueda 1990]; long-chain alcohol + NAD+ + H2O -> long-chain carboxylate + NADH (microsomal and mitochondrial enzyme may have an indispensable role in lipid biosynthesis) [Ueda 1990]
Substrates and products in Yarrowia lipolytica: long-chain alcohol + NAD+ + H2O -> long-chain carboxylate + NADH (C6-C18 alcohols) [Ueda 1990]; long-chain alcohol + NAD+ + H2O -> long-chain carboxylate + NADH (maximal activity with decanol) [Ueda 1990]; long-chain alcohol + NAD+ + H2O -> long-chain carboxylate + NADH (C17-C-19 alcohols do not serve as a good substrate) [Ueda 1990]
Cofactors in Yarrowia lipolytica: NAD+ (absolute requirement) [Ueda 1990]
Temperature optimum in Yarrowia lipolytica: 30 °C (assay at) [Ueda 1990]
Stability in Yarrowia lipolytica: dithiothreitol, 2 mM, no stabilization, crude extract [Ueda 1990]; ethylene glycol, 20% w/w, no stabilization, crude extract [Ueda 1990]; solubilization with 1% Tween 80 or Triton X-100 at 4°C stimulates inactivation, crude extract [Ueda 1990]

Protein in Geobacillus thermodenitrificans NG80-2: adh1 (A4IP64), adh2 (A4ISB9) [Liu 2009]
Substrates and products in Geobacillus thermodenitrificans NG80-2: 1,3-propanediol + 2 NAD+ + H2O <=> ? + 2 NADH + 2 H+ (about 45% of the activity with ethanol) [Liu 2009]; 1,3-propanediol + 2 NAD+ + H2O <=> ? + 2 NADH + 2 H+ (about 5% of the activity with 1-octanol) [Liu 2009]; 1-decanol + 2 NAD+ + H2O <=> decanoic acid + 2 NADH + 2 H+ (about 20% of the activity with ethanol) [Liu 2009]; 1-decanol + 2 NAD+ + H2O <=> decanoic acid + 2 NADH + 2 H+ (about 50% of the activity with 1-octanol) [Liu 2009]; 1-dodecanol + 2 NAD+ + H2O <=> dodecanoic acid + 2 NADH + 2 H+ (about 17% of the activity with ethanol) [Liu 2009]; 1-dodecanol + 2 NAD+ + H2O <=> dodecanoic acid + 2 NADH + 2 H+ (about 30% of the activity with 1-octanol) [Liu 2009]; 1-eicosanol + 2 NAD+ + H2O <=> eicosanoic acid + 2 NADH + 2 H+ (about 3% of the activity with ethanol) [Liu 2009]; 1-eicosanol + 2 NAD+ + H2O <=> eicosanoic acid + 2 NADH + 2 H+ (about 25% of the activity with 1-octanol) [Liu 2009]; substrates are a broad range of alkyl alcohols from ethanol to 1-triacontanol [Liu 2009]; octanal + NAD+ + H2O <=> octanoic acid + NADH + H+ [Liu 2009]

Protein in Saccharomyces cerevisiae: studied in [Ottone 2018]
Natural substrates and products in Saccharomyces cerevisiae: 1-docosanol + NAD+ + H2O -> behenic acid + NADH + H+ [Ottone 2018]; 1-tetracosanol + NAD+ + H2O -> lignoceric acid + NADH + H+ [Ottone 2018]
Cofactors in Saccharomyces cerevisiae: NAD+ [Ottone 2018]
Metals and ions in Saccharomyces cerevisiae: Zn2+ (contains zinc) [Ottone 2018]
Subunits in Saccharomyces cerevisiae: homotetramer (4 * 39000, SDS-PAGE) [Ottone 2018]
Molecular weight in Saccharomyces cerevisiae: 150000 Da (gel filtration) [Ottone 2018]
pH optimum in Saccharomyces cerevisiae: 8 [Ottone 2018]
Temperature optimum in Saccharomyces cerevisiae: 50 °C [Ottone 2018]
Thermal stability in Saccharomyces cerevisiae: 4-58 °C (the soluble enzyme has half-lives of 11.9, 7.8, 5.4 and 1.8 min at 4°C, 25°C, 40°C, and 58°C, respectively. The enzyme immobilized on 6BCL agarose beads activated with glyoxyl groups has a half-life of 136 min at 40°C. The enzyme immobilized on 6BCL agarose beads activated with glyoxyl groups and polyethylenimine 25000 has half-lives of 364 and 131 min at 40°C and 58°C, respectively) [Ottone 2018]
Names used in Saccharomyces cerevisiae: ADH [Ottone 2018]

Protein in Equus caballus: horse [Ribas de Pouplana 1991]; studied in [Eklund 1976]
Source tissue in Equus caballus: liver [Ribas de Pouplana 1991, Eklund 1976]
Subunits in Equus caballus: secondary structure, unfolding by guanidine-HCl [Ribas de Pouplana 1991]
Organism in Equus caballus: horse [Eklund 1976]

References:
[Van Ophem 1992] Van Ophem, P.W.; Van Beeumen, J.; Duine, J.A. NAD-linked, factor-dependent formaldehyde dehydrogenase or trimeric, zinc-containing, long-chain alcohol dehydrogenase from Amycolatopsis methanolica (1992), Eur. J. Biochem., 206, 511-518.
[Lee 1979] Lee, T.C. Characterization of fatty alcohol:NAD+ oxidoreductase from rat liver (1979), J. Biol. Chem., 254, 2892-2896.
[Ueda 1990] Ueda, M.; Tanaka, A. Long-chain alcohol dehydrogenase of Candida yeast (1990), Methods Enzymol., 188, 171-175.
[Yamada 1980] Yamada, T.; Nawa, H.; Kawamoto, S.; Tanaka, A.; Fukui, S. Subcellular localization of long-chain alcohol dehydrogenase and aldehyde dehydrogenase in n-alkane-grown Candida tropicalis (1980), Arch. Microbiol., 128, 145-151.
[Ribas de Pouplana 1991] Ribas de Pouplana, L.; Atrian, S.; Gonzalez-Duarte, R.; Fothergill-Gilmore, L.A.; Kelly, S.M.; Price, N.C. Structural properties of long- and short-chain alcohol dehydrogenases. Contribution of NAD+ to stability (1991), Biochem. J., 276, 433-438.
[Nagashima 1996] Nagashima, H.; Inoue, J.; Sasaki, E.; Yamamoto, S.; Sasaki, Y.; Yamauchi-Inomata, Y.; Harayama, S. Long-chain n-alkanol dehydrogenase from Pseudomonas putida (1996), J. Ferment. Bioeng., 82, 328-333.
[Eklund 1976] Eklund, H.; Nordstrom, B.; Zeppezauer, E.; Soderlund, G.; Ohlsson, I.; Boiwe, T.; Soderberg, B.O.; Tapia, O.; Branden, C.I.; Akeson, A. Three-dimensional structure of horse liver alcohol dehydrogenase at 2-4 A resolution (1976), J. Mol. Biol., 102, 27-59.
[Luesch 2003] Luesch, H.; Hoffmann, D.; Hevel, J.M.; Becker, J.E.; Golakoti, T.; Moore, R.E. Biosynthesis of 4-methylproline in cyanobacteria: cloning of nosE and nosF genes and biochemical characterization of the encoded dehydrogenase and reductase activities (2003), J. Org. Chem., 68, 83-91.
[Liu 2009] Liu, X.; Dong, Y.; Zhang, J.; Zhang, A.; Wang, L.; Feng, L. Two novel metal-independent long-chain alkyl alcohol dehydrogenases from Geobacillus thermodenitrificans NG80-2 (2009), Microbiology, 155, 2078-2085.
[Ottone 2018] Ottone, C.; Bernal, C.; Serna, N.; Illanes, A.; Wilson, L. Enhanced long-chain fatty alcohol oxidation by immobilization of alcohol dehydrogenase from S. cerevisiae (2018), Appl. Microbiol. Biotechnol., 102, 237-247.
[Seo 2019] Seo, E.J.; Kim, H.J.; Kim, M.J.; Kim, J.S.; Park, J.B. Cofactor specificity engineering of a long-chain secondary alcohol dehydrogenase from Micrococcus luteus for redox-neutral biotransformation of fatty acids (2019), Chem. Commun. (Camb.), 55, 14462-14465 .